A lipid-related gene of Homo sapiens (LIPID MAPS Proteome Database).

EC Number: 2.7.1.107
Summary: This gene encodes a cytoplasmic enzyme that phosphorylates diacylglycerol to produce phosphatidic acid. Diacylglycerol and phosphatidic acid are two lipids that act as second messengers in signaling cascades. Their cellular concentrations are regulated by the encoded protein, and so it is thought to play an important role in cellular signal transduction. Alternative splicing results in two transcript variants encoding different isoforms. [provided by RefSeq, Jul 2008]
Catalytic Activity: ATP + 1,2-diacyl-sn-glycerol = ADP + 1,2- diacyl-sn-glycerol 3-phosphate.
Enzyme Regulation: Partially inhibited by phosphatidylserine.
Function: Isoform 2 may be involved in cell growth and tumorigenesis. Involved in clathrin-dependent endocytosis.
Function: May function as signaling molecule.
Ptm: Isoform 1 H domain is phosphorylated.
Similarity: Belongs to the eukaryotic diacylglycerol kinase family.
Similarity: Contains 1 DAGKc domain. {ECO
Similarity: Contains 1 PH domain. {ECO
Similarity: Contains 1 SAM (sterile alpha motif) domain.
Similarity: Contains 2 phorbol-ester/DAG-type zinc fingers.
Subcellular Location: Isoform 1: Membrane; Peripheral membrane protein.
Subcellular Location: Isoform 2: Cytoplasm.
Subunit: The two isoforms are able to form homo- and hetero- oligomer structures (at least tetramers). Isoform 2 interacts with AP2A2.
Tissue Specificity: Isoform 2 is ubiquitously expressed also in tumor tissues. Isoform 1 is expressed in ovary, spleen and some tumor-derived cells.
KEGG pathways: Glycerolipid metabolism; Glycerophospholipid metabolism; Metabolic pathways
Reactome pathways: GPCR downstream signaling
GO function: ATP binding (IEA); NAD+ kinase activity (IEA); diacylglycerol binding (NAS); diacylglycerol kinase activity (TAS); metal ion binding (IEA); protein heterodimerization activity (IDA); protein homodimerization activity (IDA)
GO process: blood coagulation (TAS); cell growth (NAS); diacylglycerol metabolic process (NAS); endocytosis (IEA); epidermal growth factor receptor signaling pathway (NAS); multicellular organismal development (NAS); platelet activation (TAS); protein homooligomerization (IDA); protein kinase C-activating G-protein coupled receptor signaling pathway (NAS); protein transport (IEA); response to organic substance (IDA); second-messenger-mediated signaling (NAS); signal transduction (TAS)
GO component: cytoplasm (IDA); cytoplasmic membrane-bounded vesicle (IDA); plasma membrane (IDA)
Domains: ATP-NAD kinase-like domain; Diacylglycerol kinase, accessory domain; Diacylglycerol kinase, catalytic domain; Pleckstrin homology domain; Pleckstrin homology-like domain; Protein kinase C-like, phorbol ester/diacylglycerol-binding domain; Sterile alpha motif domain; Sterile alpha motif, type 2; Sterile alpha motif/pointed domain

The entry described above is DGKD, diacylglycerol kinase, delta 130kDa (Homo sapiens).